Sco-GEM: L-lysine fermentation to acetate and butanoate
Organism: Streptomyces coelicolor A3(2)
1 reaction and 1 gene.
The model file names no subsystems; reactions are grouped by the subsystem or pathway that their identifiers have in BiGG, VMH, KEGG or MetaCyc, so a group may be only a fragment of its pathway.

- (S)-5-amino-3-oxohexanoate + Acetyl-CoA <-> (S)-3-aminobutanoyl-CoA + Acetoacetate in the cytoplasm. 3-ketoNADHX-5-aminohexanoate cleavage enzyme;3-keto,5-aminohexanoate cleavage enzyme (EC 2.3.1.247), encoded by G_SCO6298.